Organism: Caulobacter vibrioides (strain NA1000 / CB15N) (Caulobacter crescentus)

Sub-pathway: N-acetyl-alpha-D-glucosamine 1-phosphate from alpha-D-glucosamine 6-phosphate (route II)
Step 2 of 2: Bifunctional protein GlmU, gene glmU (CCNA_02389), UniProt B8GYT1, EC 2.7.7.23, 2.3.1.157
  alpha-D-glucosamine 1-phosphate + acetyl-CoA = N-acetyl-alpha-D-glucosamine 1-phosphate + CoA + H(+) [RHEA:13725]
  N-acetyl-alpha-D-glucosamine 1-phosphate + UTP + H(+) = UDP-N-acetyl-alpha-D-glucosamine + diphosphate [RHEA:13509]
  Cofactors: Mg(2+)
  Location: Cytoplasm
  Evidence for the pathway: by sequence model

Sub-pathway: UDP-N-acetyl-alpha-D-glucosamine from N-acetyl-alpha-D-glucosamine 1-phosphate
Step 1 of 1: Bifunctional protein GlmU, gene glmU (CCNA_02389), UniProt B8GYT1, EC 2.7.7.23, 2.3.1.157
  alpha-D-glucosamine 1-phosphate + acetyl-CoA = N-acetyl-alpha-D-glucosamine 1-phosphate + CoA + H(+) [RHEA:13725]
  N-acetyl-alpha-D-glucosamine 1-phosphate + UTP + H(+) = UDP-N-acetyl-alpha-D-glucosamine + diphosphate [RHEA:13509]
  Cofactors: Mg(2+)
  Location: Cytoplasm
  Evidence for the pathway: by sequence model

Pathway: UDP-N-acetyl-alpha-D-glucosamine biosynthesis (nucleotide-sugar biosynthesis) in Caulobacter vibrioides (strain NA1000 / CB15N) (Caulobacter crescentus).
